Glycolysis in Legionella pneumophila subsp. pneumophila (strain Philadelphia 1 / ATCC 33152 / DSM 7513)

Class: Carbohydrate degradation

Sub-pathway: D-glyceraldehyde 3-phosphate and glycerone phosphate from D-glucose
Step 2 of 4: Glucose-6-phosphate isomerase, gene pgi (lpg0759), UniProt Q5ZXH2, EC 5.3.1.9
  alpha-D-glucose 6-phosphate = beta-D-fructose 6-phosphate [RHEA:11816]
  Location: Cytoplasm
  Evidence for the pathway: by sequence model

Sub-pathway: D-glyceraldehyde 3-phosphate from glycerone phosphate
Step 1 of 1: Triosephosphate isomerase, gene tpiA (lpg2792), UniProt Q5ZRT6, EC 5.3.1.1
  D-glyceraldehyde 3-phosphate = dihydroxyacetone phosphate [RHEA:18585]
  Location: Cytoplasm
  Evidence for the pathway: by sequence model

Sub-pathway: pyruvate from D-glyceraldehyde 3-phosphate
Step 2 of 5: Phosphoglycerate kinase, gene pgk (lpg0137), UniProt Q5ZZ74, EC 2.7.2.3
  (2R)-3-phosphoglycerate + ATP = (2R)-3-phospho-glyceroyl phosphate + ADP [RHEA:14801]
  Location: Cytoplasm
  Evidence for the pathway: by sequence model
Step 3 of 5: 2,3-bisphosphoglycerate-independent phosphoglycerate mutase, gene gpmI (lpg0501), UniProt Q5ZY71, EC 5.4.2.12
  (2R)-2-phosphoglycerate = (2R)-3-phosphoglycerate [RHEA:15901]
  Cofactors: Mn(2+)
  Function: Catalyzes the interconversion of 2-phosphoglycerate and 3-phosphoglycerate.
  Evidence for the pathway: by sequence model
Step 4 of 5: Enolase, gene eno (lpg2037), UniProt Q5ZTX1, EC 4.2.1.11
  (2R)-2-phosphoglycerate = phosphoenolpyruvate + H2O [RHEA:10164]
  Cofactors: Mg(2+)
  Location: Cytoplasm. Secreted. Cell surface
  Function: Catalyzes the reversible conversion of 2-phosphoglycerate (2-PG) into phosphoenolpyruvate (PEP). It is essential for the degradation of carbohydrates via glycolysis.
  Evidence for the pathway: by sequence model
